RPA4: innate immunity interactions
Curated in InnateDB. Organism: Homo sapiens.

LMNA interacts with RPA4 (physical association; RPA4 dna). chromatin immunoprecipitation assay, fibroblast of dermis, dermis, PMID 24782521